BHTOH-QM
Mus musculus, Comparative Toxicogenomics Database, MeSH C110172

BHTOH-QM binds to protein:
- Actg1, Actn2, Anxa3, Cct8, Eef1a1, Eno1, Hdlbp, Hnrnpa2b1, Hsp90aa1, Hsp90ab1, Hsp90b1, Hspa8, Lgals1, Pdia3, Phgdh, Prdx2, Stip1, Tpi1, Tpm3 (PMID 16533022)

BHTOH-QM results in decreased activity of protein:
- Cbr2 (PMID 18597497)

BHTOH-QM results in increased alkylation of protein:
- Cbr2 (PMID 18597497)
